MNXR115520: Ulp1 peptidase

Reaction: a mature small ubiquitin-like modifier (SUMO) peptide = a small ubiquitin-like modifier (SUMO) propeptide + H2O
Not balanced or not checked.
Compounds:
- a mature small ubiquitin-like modifier (SUMO) peptide (MNXM21935; metacycM:SUMO-peptides)
- a small ubiquitin-like modifier (SUMO) propeptide (MNXM21936; metacycM:SUMO-propeptides)
- H2O (WATER; mnx:WATER), H2O, charge 0, SMILES [H]O[H]
EC numbers: 3.4.22.68 (Ulp1 peptidase)

The same reaction in each source database:
- MetaCyc 3.4.22.68-RXN: H2O + a small ubiquitin-like modifier (SUMO) propeptide => a mature small ubiquitin-like modifier (SUMO) peptide
- ModelSEED rxn46473: H2O + SUMO-propeptides = SUMO-peptides
